Organism: Homo sapiens
Source: UniProt keyword, keyword

Members (162):
- AACS, AASDH, ABHD5, ACAA1, ACAA2, ACACA, ACACB, ACAD11, ACADL, ACADM, ACADS, ACADSB, ACADVL, ACAT1, ACOT1, ACOT11, ACOT12, ACOT2, ACOT4, ACOT7, ACOT8, ACOT9, ACOX1, ACOX2, ACOX3, ACSBG1, ACSBG2, ACSF2, ACSF3, ACSL1, ACSL3, ACSL4, ACSL5, ACSL6, ACSM1, ACSM2A, ACSM2B, ACSM3, ACSM4, ACSM5, ACSM6, ADIPOR1, ADIPOR2, ALDH3A2, ALOX12, ALOX12B, ALOX15, ALOXE3, BAAT, BRCA1
- C3, CBR4, CPT1A, CPT1B, CPT1C, CPT2, CRAT, CROT, CYP1A1, CYP1A2, CYP1B1, CYP2C19, CYP2D6, CYP2E1, CYP2J2, CYP2S1, CYP3A4, CYP4A11, CYP4F11, CYP4F12, CYP4F2, CYP4F3, CYP4F8, CYP4Z1, DECR1, DECR2, DEGS1, ECH1, ECHDC2, ECHDC3, ECHS1, ECI1, EHHADH, ELOVL1, ELOVL2, ELOVL3, ELOVL4, ELOVL5, ELOVL6, ELOVL7, FA2H, FADS1, FADS2, FADS2B, FADS3, FADS6, FASN, HACD1, HACD2, HACD3
- HACD4, HACL1, HADH, HADHA, HADHB, HAO2, HPGD, HPGDS, HSD17B10, HSD17B4, HSD17B8, HTD2, ILVBL, IVD, LPIN1, LPIN2, LPIN3, LYPLA1, LYPLA2, MBLAC2, MCAT, MECR, MGLL, MLYCD, MORC2, NAAA, NDUFAB1, OLAH, OXSM, PECR, PEDS1, PLA2G15, PLA2G4A, PLA2G5, PRKAA1, PRKAA2, PRKAB1, PRKAB2, PRKAG1, PRKAG2, PRKAG3, PRXL2B, PTGDS, PTGES, PTGES2, PTGES3, PTGIS, PTGR1, PTGS1, PTGS2
- SCD, SCD5, SLC27A1, SLC27A2, SLC27A3, SLC27A4, SLC27A5, SLC27A6, TBXAS1, TECR, THEM4, THEM5

Category: Fatty acid metabolism